L-tryptophan degradation via kynurenine pathway in Cupriavidus necator (strain ATCC 17699 / DSM 428 / KCTC 22496 / NCIMB 10442 / H16 / Stanier 337) (Ralstonia eutropha)

Class: Amino-acid degradation

Sub-pathway: L-kynurenine from L-tryptophan
Step 1 of 2: Tryptophan 2,3-dioxygenase, gene kynA (H16_A2816), UniProt Q0K7X7, EC 1.13.11.11
  L-tryptophan + O2 = N-formyl-L-kynurenine [RHEA:24536]
  Cofactors: heme
  Function: Heme-dependent dioxygenase that catalyzes the oxidative cleavage of the L-tryptophan (L-Trp) pyrrole ring and converts L-tryptophan to N-formyl-L-kynurenine. Catalyzes the oxidative cleavage of the indole moiety.
  Evidence for the pathway: by sequence model
Step 2 of 2: Kynurenine formamidase, gene kynB (H16_A2814), UniProt Q0K7X9, EC 3.5.1.9
  N-formyl-L-kynurenine + H2O = L-kynurenine + formate + H(+) [RHEA:13009]
  Cofactors: Zn(2+)
  Evidence for the pathway: by sequence model
